Regulon: argR regulon
Organism: Streptomyces coelicolor A3(2)
Source: Abasy Atlas (part 2 of 2)
Regulator gene: SCO1576

- SCO6244: weak evidence
- SCO5250: weak evidence
- SCO5251: weak evidence
- SCO5252: weak evidence
- f58a (SCO5171): weak evidence
- SCO1773: weak evidence
- SCO1770: weak evidence
- SCO1777: weak evidence
- glgE1 (SCO5443): weak evidence
- SCO2397: weak evidence
- SCO2153: weak evidence
- SCO3815: weak evidence
- SCO3607: weak evidence
- SCO3608: weak evidence
- SCO6399: weak evidence
- SCO1661, glycerol-3-phosphate dehydrogenase: weak evidence
- SCO4378: weak evidence
- SCO7382: weak evidence
- SCO7383: weak evidence
- SCO7387: weak evidence
- SCO6382: weak evidence
- SCO3049: weak evidence
- SCO6387: weak evidence
- SCO5247: weak evidence
- SCO3040: weak evidence
- SCO7257: weak evidence
- SCO3044: weak evidence
- SCO7813: weak evidence
- SCO6810: weak evidence
- SCO6815: weak evidence
- nuoD2 (SCO4565): weak evidence
- SCO6499: weak evidence
- SCO6497: weak evidence
- SCO0385: weak evidence
- SCO0381: weak evidence
- SCO0383: weak evidence
- SCO7729: weak evidence
- SCO7724: weak evidence
- SCO0389: weak evidence
- SCO6927: weak evidence
- SCO6926: weak evidence
- SCO6929: weak evidence
- SCO6928: weak evidence
- ectD (SCO1867): weak evidence
- ectB (SCO1865): weak evidence
- SCO7035: weak evidence
- SCO0706: weak evidence
- SCO0097: weak evidence
- SCO4117: weak evidence
- SCO4119: weak evidence
- SCO1541, regulator: weak evidence
- SCO1545: weak evidence
- SCO1547: weak evidence
- SCO1549: weak evidence
- SCO2943: weak evidence
- SCO4739: weak evidence
- SCO1386: weak evidence
- SCO1388: weak evidence
- SCO0894: weak evidence
- SCO0896: weak evidence
- SCO4875: weak evidence
- SCO5889: weak evidence
- SCO2701: weak evidence
- SCO2704: weak evidence
- SCO4421: weak evidence
- SCO4422: weak evidence
- SCO0962: weak evidence
- SCO4428: weak evidence
- SCO5089, actinorhodin polyketide synthase acyl carrier protein: weak evidence
- SCO0290: weak evidence
- SCO5082, transcriptional regulatory protein: weak evidence
- SCO2835: weak evidence
- SCO2838: weak evidence
- SCO5268: weak evidence
- SCO2983: weak evidence
- SCO2383: weak evidence
- SCO6890: weak evidence
- SCO2494: weak evidence
- hldE (SCO6187), bifunctional synthase/transferase: weak evidence
- gpmI (SCO6818): weak evidence
- SCO6716: weak evidence
- SCO6935: weak evidence
- SCO3051: weak evidence
- SCO3057: weak evidence
- SCO6667: weak evidence
- SCO7538: weak evidence
- SCO1835: weak evidence
- speE2 (SCO3655): weak evidence
- SCO0621: weak evidence
- SCO6939: weak evidence
- SCO7622: weak evidence
- SCO7621: weak evidence
- SCO7620: weak evidence
- SCO7624: weak evidence
- SCO7629: weak evidence
- SCO7628: weak evidence
- SCO0390: weak evidence
- SCO6930: weak evidence
- SCO6931: weak evidence
- SCO6932: weak evidence
- SCO6933: weak evidence
- SCO6938: weak evidence
- SCO0720: weak evidence
- SCO0719: weak evidence
- SCO0574: weak evidence
- SCO0408: weak evidence
- nuoG (SCO4568): weak evidence
- SCO4256: weak evidence
- SCO4254: weak evidence
- SCO5659: weak evidence
- SCO5654: weak evidence
- SCO1571: weak evidence
- SCO4258: weak evidence
- SCO1373: weak evidence
- SCO1371: weak evidence
- SCO1370: weak evidence
- SCO5892: weak evidence
- SCO5893: weak evidence
- SCO5890: weak evidence
- SCO5895: weak evidence
- SCO5898: weak evidence
- SCO4382: weak evidence
- SCO4386: weak evidence
- SCO2714: weak evidence
- SCO2716: weak evidence
- SCO2718: weak evidence
- SCO2719: weak evidence
- SCO0973: weak evidence
- SCO4412: weak evidence
- SCO0974: weak evidence
- SCO2959: weak evidence
- SCO5273: weak evidence
- SCO5271: weak evidence
- SCO5276: weak evidence
- SCO2827: weak evidence
- SCO2822: weak evidence
- SCO2823: weak evidence
- SCO5074, dehydratase: weak evidence
- SCO1756: weak evidence
- SCO0927: weak evidence
- SCO1590: weak evidence
- SCO3281: weak evidence
- SCO3282: weak evidence
- SCO3997: weak evidence
- SCO3999: weak evidence
- SCO1628: weak evidence
- SCO2132: weak evidence
- SCO2133: weak evidence
- SCO3843: weak evidence
- SCO3845: weak evidence
- SCO3662: weak evidence
- SCO6233: weak evidence
- SCO6722: weak evidence
- SCO6234: weak evidence
- SCO3062: weak evidence
- SCO3069: weak evidence
- SCO1890: weak evidence
- eno1 (SCO3096): weak evidence
- SCO6122: weak evidence
- SCO7524: weak evidence
- SCO7523: weak evidence
- nuoB1 (SCO4563): weak evidence
- SCO1276, RNA polymerase ECF sigma factor: weak evidence
- SCO0365: weak evidence
- SCO6907: weak evidence
- SCO4700: weak evidence
- sigB (SCO0600), RNA polymerase sigma factor sig8: weak evidence
- sigE (SCO3356), ECF sigma factor: weak evidence
- sigF (SCO4035), RNA polymerase sigma factor: weak evidence
- sigH (SCO5243), RNA polymerase sigma factor: weak evidence
- SCO0508: weak evidence
- SCO5653: weak evidence
- SCO1965: weak evidence
- add2 (SCO7268): weak evidence
- SCO1960: weak evidence
- SCO0160: weak evidence
- SCO1568, TetR family transcriptional regulator: weak evidence
- SCO1569: weak evidence
- SCO5667: weak evidence
- SCO1565, glycerophosphoryl diester phosphodiesterase: weak evidence
- SCO6946: weak evidence
- SCO0182: weak evidence
- SCO6940: weak evidence
- SCO4397: weak evidence
- SCO4398: weak evidence
- SCO2727: weak evidence
- SCO1100: weak evidence
- SCO1103: weak evidence
- SCO0983: weak evidence
- SCO0982: weak evidence
- SCO1290: weak evidence
- SCO1297: weak evidence
- SCO2924: weak evidence
- SCO2589: weak evidence
- SCO3521: weak evidence
- SCO5286: weak evidence
- SCO2586: weak evidence
- SCO1743: weak evidence
- SCO1740: weak evidence
- SCO1030: weak evidence
- SCO1582: weak evidence
- SCO1588: weak evidence
- SCO5447: weak evidence
- SCO5441: weak evidence
- SCO5442: weak evidence
- SCO5897: weak evidence
- SCO5894: weak evidence
- SCO3294: weak evidence
- SCO2456: weak evidence
- SCO2101: weak evidence
- SCO3988: weak evidence
- SCO3989: weak evidence
- SCO5899: weak evidence
- SCO3857: weak evidence
- uvrA (SCO1958): weak evidence
- SCO3075: weak evidence
- SCO6131: weak evidence
- SCO6826: weak evidence
- SCO6827: weak evidence
- SCO6824: weak evidence
- SCO6825: weak evidence
- SCO7517: weak evidence
- SCO4419: weak evidence
- SCO7197: weak evidence
- SCO7192: weak evidence
- SCO6731: weak evidence
- SCO6738: weak evidence
- SCO6739: weak evidence
- SCO0378: weak evidence
- SCO0379, catalase: weak evidence
- SCO4892: weak evidence
- SCO0774: weak evidence
- SCO0775: weak evidence
- argR (SCO1576): weak evidence
- argH (SCO1570): strong evidence
- argJ (SCO1579): weak evidence
- carB (SCO1483): strong evidence
- argB (SCO1578): weak evidence
- carA (SCO1484): weak evidence
- argD (SCO1577): weak evidence
- argG (SCO7036): strong evidence
- SCO4096: weak evidence
- SCO4092: weak evidence
- SCO0516: weak evidence
- SCO1911: weak evidence
- SCO1910: weak evidence
- SCO6193: weak evidence
- SCO4877: weak evidence
- SCO4876: weak evidence
- SCO4651: weak evidence
- SCO4874: weak evidence
- SCO4658: weak evidence
- SCO5707: weak evidence
- SCO4878: weak evidence
- SCO2733: weak evidence
- SCO4471: weak evidence
- SCO0997: weak evidence
- SCO0990: weak evidence
- SCO4476: weak evidence
- dasR (SCO5231), GntR family transcriptional regulator: weak evidence
- SCO2930: weak evidence
- SCO2931: weak evidence
- SCO2933, permease binding-protein component: weak evidence
- SCO5671: weak evidence
- rlmG (SCO1041): weak evidence
- SCO5679: weak evidence
- SCO5299: weak evidence
- SCO2841: weak evidence
- SCO1000: weak evidence
- SCO4508: weak evidence
- SCO5906: weak evidence
- SCO2440: weak evidence
- ecaD1 (SCO4266): weak evidence
- SCO4581: weak evidence
- SCO3460: weak evidence
- SCO3860: weak evidence
- SCO2200: weak evidence
- SCO6581: weak evidence
- SCO3086: weak evidence
- SCO3085: weak evidence
- SCO3240: weak evidence
- SCO6109: weak evidence
- SCO6442: weak evidence
- SCO0690: weak evidence
- SCO7169: weak evidence
- SCO4889: weak evidence
- SCO6963: weak evidence
- SCO6967: weak evidence
- SCO0749: weak evidence
- SCO0747: weak evidence
- SCO0743: weak evidence
- SCO4080: weak evidence
- SCO7413: weak evidence
- SCO1081: weak evidence
- SCO7766: weak evidence
- SCO4335: weak evidence
- SCO4260: weak evidence
- SCO4261, response regulator: weak evidence
- SCO6945: weak evidence
- SCO1083: weak evidence
- SCO0524: weak evidence
- SCO4860: weak evidence
- SCO1834: weak evidence
- SCO1837: weak evidence
- SCO1832: weak evidence
- SCO1124: weak evidence
- SCO1125: weak evidence
- SCO5117: weak evidence
- SCO5110: weak evidence
- SCO5603: weak evidence
- SCO3509: weak evidence
- SCO2695: weak evidence
- SCO5028: weak evidence
- SCO4512: weak evidence
- SCO1012: weak evidence
- SCO4519: weak evidence
- SCO5024: weak evidence
- SCO0834: weak evidence
- SCO0833: weak evidence
- glgB2 (SCO7332): weak evidence
- SCO0831: weak evidence
- SCO2470: weak evidence
- SCO2872: weak evidence
- SCO2879: weak evidence
- SCO3653: weak evidence
- SCO6029, two-component regulator: weak evidence
- SCO2271: weak evidence
- tdk (SCO5845): weak evidence
- SCO3098: weak evidence
- SCO3097: weak evidence
- SCO2302: weak evidence
- SCO2309: weak evidence
- SCO6375: weak evidence
- SCO6373: weak evidence
- pyrE (SCO3650): weak evidence
- SCO7379: weak evidence
- SCO6201: weak evidence
- SCO6205: weak evidence
- SCO7371: weak evidence
- SCO7373: weak evidence
- SCO7372: weak evidence
- SCO7374: weak evidence
- SCO7377: weak evidence
- SCO0689: weak evidence
- SCO0684: weak evidence
- SCO6970: weak evidence
- actII-3 (SCO5084), hypothetical protein: weak evidence
- actII-4 (SCO5085), actinorhodin cluster activator protein: weak evidence
- SCO7083: weak evidence
- SCO0758: weak evidence
- SCO0753: weak evidence
- SCO4434: weak evidence
- SCO7402: weak evidence
- SCO4076: weak evidence
- SCO2344: weak evidence
- SCO1073: weak evidence
- SCO0449: weak evidence
- SCO0358: weak evidence
- lysA (SCO5353): weak evidence
- acsA (SCO3563): weak evidence
- SCO5857: weak evidence
- SCO4854: weak evidence
- SCO4676: weak evidence
- SCO4456: weak evidence
- SCO4451: weak evidence
- SCO4452: weak evidence
- pta (SCO5425): weak evidence
- SCO1247: weak evidence
- SCO1243: weak evidence
- SCO1240: weak evidence
- SCO5610: weak evidence
- SCO5616: weak evidence
- SCO2914: weak evidence
- SCO5039: weak evidence
- SCO4529: weak evidence
- SCO1062: weak evidence
- atpE (SCO5368): weak evidence
- hemH (SCO5859): weak evidence
- SCO5929: weak evidence
- SCO5926: weak evidence
- SCO5954: weak evidence
- SCO1668: weak evidence
- SCO2461: weak evidence
- SCO2861: weak evidence
- SCO2866: weak evidence
- SCO2867: weak evidence
- SCO2864: weak evidence
- SCO2868: weak evidence
- SCO2869: weak evidence
- SCO3791: weak evidence
- SCO6565: weak evidence
- SCO6160: weak evidence
- SCO6166: weak evidence
- SCO6165: weak evidence
- SCO6164: weak evidence
- SCO7365: weak evidence
- SCO6944: weak evidence
- SCO6941: weak evidence
- SCO6943: weak evidence
- SCO6942: weak evidence
- SCO7414: weak evidence
- SCO7416: weak evidence
- SCO6949: weak evidence
- SCO7563: weak evidence
- SCO0789: weak evidence
- SCO4994: weak evidence
- SCO7290: weak evidence
- SCO7781: weak evidence
- sti1 (SCO0762): weak evidence
- SCO0254: weak evidence
- scoT (SCO6287): weak evidence
- SCO5826: weak evidence
- SCO4334: weak evidence
- SCO4440: weak evidence
- SCO5137: weak evidence
- SCO4683, glutamate dehydrogenase: weak evidence
- dapD (SCO1916): weak evidence
- ectC (SCO1866): weak evidence
- SCO5119: weak evidence
- SCO0818: weak evidence
- SCO5118: weak evidence
- SCO2628: weak evidence
- SCO3302: weak evidence
- SCO5953: weak evidence
- SCO5486: weak evidence
- SCO1084: weak evidence
- SCO5313: weak evidence
- SCO5312: weak evidence
- SCO5314, whiE protein VII: weak evidence
- SCO1674: weak evidence
- SCO5316, acyl carrier protein: weak evidence
- SCO2786: weak evidence
- SCO3301: weak evidence
- SCO3786: weak evidence
- SCO3787: weak evidence
- SCO6170: weak evidence
- SCO3239: weak evidence
- SCO3232, CDA peptide synthetase III: weak evidence
- SCO3235: weak evidence
- SCO7311: weak evidence
- SCO7310: weak evidence
- SCO7319: weak evidence
- SCO7421: weak evidence
- SCO7423: weak evidence
- SCO6408: weak evidence
- SCO6794: weak evidence
- SCO6791: weak evidence
- SCO7551: weak evidence
- SCO0794: weak evidence
- SCO0793: weak evidence
- SCO0790: weak evidence
- SCO0332: weak evidence
- SCO0337: weak evidence
- SCO1314: weak evidence
- SCO0247: weak evidence
- SCO7449: weak evidence
- SCO5831: weak evidence
- SCO1861: weak evidence
- SCO1860: weak evidence
- SCO5834: weak evidence
- SCO2696: weak evidence
- SCO1266: weak evidence
- SCO2699: weak evidence
- SCO2063: weak evidence
- SCO4545: weak evidence
- SCO4544: weak evidence
- glgB1 (SCO5440): weak evidence
- SCO0807: weak evidence
- SCO5940: weak evidence
- SCO7389: weak evidence
- SCO3935: weak evidence
- SCO3933: weak evidence
- SCO1687: weak evidence
- SCO1686: weak evidence
- SCO5303: weak evidence
- SCO1681: weak evidence
- SCO2798: weak evidence
- SCO2884: weak evidence
- SCO3688: weak evidence
- SCO3682: weak evidence
- SCO3684: weak evidence
- SCO3687: weak evidence
- gap (SCO1947): weak evidence
- SCO3339: weak evidence
- SCO2241: weak evidence
- SCO3331: weak evidence
- add1 (SCO4901): weak evidence
- glgC (SCO0961): weak evidence
- SCO6543: weak evidence
- SCO6145: weak evidence
- SCO2333: weak evidence
- SCO7305: weak evidence
- SCO5668: weak evidence
- SCO6438: weak evidence
- SCO7255: weak evidence
- SCO1204: weak evidence
- SCO6893: weak evidence
- SCO6321: weak evidence
- SCO7236: weak evidence
- SCO4493: weak evidence
- SCO7233: weak evidence
- SCO1208: weak evidence
- SCO5666: weak evidence
- SCO7437: weak evidence
- SCO7434: weak evidence
- nuoA (SCO4562): weak evidence
- nuoF (SCO4567): weak evidence
- SCO0308: weak evidence
- SCO0654: weak evidence
- nuoN (SCO4575): weak evidence
- nuoL (SCO4573): weak evidence
- SCO7439: weak evidence
- proC (SCO3337): weak evidence
- SCO1878: weak evidence
- SCO5801: weak evidence
- SCO4820: weak evidence
- SCO1277: weak evidence
- SCO1271: weak evidence
- SCO1278: weak evidence
- SCO1050: weak evidence
- SCO1051: weak evidence
- SCO5575: weak evidence
- ecaA (SCO7008): weak evidence
- lexA (SCO5803): weak evidence
- SCO5977: weak evidence
- SCO0872: weak evidence
- SCO0870: weak evidence
- SCO5978: weak evidence
- SCO3925, transcriptional regulator: weak evidence
- SCO3926, regulator: weak evidence
- SCO3927: weak evidence
- SCO5378: weak evidence
- SCO1690: weak evidence
- SCO0907: weak evidence
- SCO0906: weak evidence
- SCO1455: weak evidence
- SCO3326: weak evidence
- pyrR (SCO1488): strong evidence
- pyrF (SCO1481): weak evidence
- SCO6159: weak evidence
- SCO3692: weak evidence
- SCO3487: weak evidence
- SCO7337: weak evidence
- SCO7336: weak evidence
- SCO7330: weak evidence
- SCO7333: weak evidence
- SCO1105: weak evidence
- SCO0792: weak evidence
- SCO6424: weak evidence
- SCO4057: weak evidence
- SCO6332: weak evidence
- SCO6330: weak evidence
- SCO7202: weak evidence
- SCO7590: weak evidence
- SCO0310: weak evidence
- SCO0464: weak evidence
- SCO1990: weak evidence
- SCO1995, hypothetical protein: weak evidence
- SCO5818: weak evidence
- SCO5819, sporulation transcription factor, WhiH: weak evidence
- SCO4498: weak evidence
- SCO1209: weak evidence
- SCO4788: weak evidence
- SCO4787: weak evidence
- SCO0269: weak evidence
- SCO4566: weak evidence
- SCO5569: weak evidence
- SCO5565: weak evidence
- glnD (SCO5585), PII uridylyl-transferase: weak evidence
- SCO4769: weak evidence
- SCO5966: weak evidence
- SCO5965: weak evidence
- SCO1192: weak evidence
- SCO3918: weak evidence
- SCO6118: weak evidence
- SCO5362: weak evidence
- SCO0915: weak evidence
- SCO1428: weak evidence
- SCO2512: weak evidence
- SCO2511: weak evidence
- SCO6506: weak evidence
- SCO1730: weak evidence
- SCO1738: weak evidence
- groL1 (SCO4762): weak evidence
- SCO3777: weak evidence
- SCO3779: weak evidence
- SCO2354: weak evidence
- SCO6181, transferase: weak evidence
- SCO6180, transferase: weak evidence
- SCO6183, transferase: weak evidence
- glpK2 (SCO1660), glycerol kinase: weak evidence
- glpK1 (SCO0509): weak evidence
- SCO6278, integral membrane transport protein: weak evidence
- SCO6521: weak evidence
- SCO6520, RNA polymerase sigma factor: weak evidence
- SCO6525: weak evidence
- SCO6989: weak evidence
- SCO7217: weak evidence
- SCO3002: weak evidence
- hyuA (SCO6415): weak evidence
- SCO7218: weak evidence
- glkA (SCO2126): weak evidence
- SCO7450: weak evidence
- SCO7452: weak evidence
- SCO1988: weak evidence
- SCO1989: weak evidence
- SCO2451: weak evidence
- SCO0457: weak evidence
- SCO4156: weak evidence
- SCO1985: weak evidence
- SCO4152: weak evidence
- SCO1858: weak evidence
- SCO0586: weak evidence
- SCO2513: weak evidence
- SCO4028: weak evidence
- SCO4029: weak evidence
- SCO1210: weak evidence
- SCO4372: weak evidence
- SCO4373: weak evidence
- SCO4798: weak evidence
- SCO4799: weak evidence
- SCO4796: weak evidence
- SCO0292: weak evidence
- SCO4574: weak evidence
- SCO2639: weak evidence
- SCO4774: weak evidence
- SCO4777: weak evidence
- SCO0851: weak evidence
- SCO0850: weak evidence
- SCO4772: weak evidence
- SCO5684: weak evidence
- SCO5998: weak evidence
- trpB (SCO2037): weak evidence
- SCO5991: weak evidence
- SCO5990: weak evidence
- SCO1186: weak evidence
- SCO5173: weak evidence
- SCO2188: weak evidence
- SCO5420: weak evidence
- SCO0925: weak evidence
- wblI (SCO5046): weak evidence
- wblH (SCO6715): weak evidence
- wblE (SCO5240): weak evidence
- SCO3342: weak evidence
- SCO3344: weak evidence
- SCO3346: weak evidence
- SCO5229: weak evidence
- SCO2566: weak evidence
- SCO1726: weak evidence
- SCO2361: weak evidence
- SCO2360: weak evidence
- SCO2362: weak evidence
- SCO3763: weak evidence
- SCO2164: weak evidence
- hrdC (SCO0895): weak evidence
- SCO2703: weak evidence
- SCO6621: weak evidence
- SCO6531: weak evidence
- SCO6440: weak evidence
- SCO7665: weak evidence
- SCO7267: weak evidence
- hutU (SCO3073): weak evidence
- SCO3018: weak evidence
- snpA (SCO7432): weak evidence
- glyA1 (SCO4837): weak evidence
- SCO7469: weak evidence
- SCO0119: weak evidence
- SCO4162: weak evidence
- SCO0442: weak evidence
- SCO0441: weak evidence
- SCO4010: weak evidence
- SCO1225: weak evidence
- SCO6636: weak evidence
- SCO4902: weak evidence
- SCO4900: weak evidence
- SCO0281: weak evidence
- SCO2991: weak evidence
- SCO2997: weak evidence
- SCO4587: weak evidence
- SCO1087: weak evidence
- SCO0843: weak evidence
- SCO0844: weak evidence
- SCO0845: weak evidence
- SCO7728: weak evidence
- SCO5982: weak evidence
- SCO5163, hypothetical protein: weak evidence
- SCO5166: weak evidence
- SCO5436: weak evidence
- SCO5432: weak evidence
- SCO2196: weak evidence
- SCO1154: weak evidence
- SCO1400: weak evidence
- SCO2754: weak evidence
- SCO2755: weak evidence
- SCO0934: weak evidence
- SCO0935: weak evidence
- SCO0931: weak evidence
- SCO2286, alkaline phosphatase: weak evidence
- SCO3805: weak evidence
- SCO2288: weak evidence
- SCO2578: weak evidence
- SCO4001: weak evidence
- SCO1718: weak evidence
- SCO3971: weak evidence
- SCO3975: weak evidence
- SCO2375: weak evidence
- SCO3712: weak evidence
- SCO3488: weak evidence
- murD (SCO2086): weak evidence
- SCO3485: weak evidence
- SCO4518: weak evidence
- SCO3626: weak evidence
- SCO3623: weak evidence
- SCO3622: weak evidence
- SCO6293: weak evidence
- SCO1761: weak evidence
- SCO6504: weak evidence
- SCO6507: weak evidence
- SCO6054: weak evidence
- SCO6501, gas vesicle synthesis protein: weak evidence
- SCO6052: weak evidence
- SCO6503: weak evidence
- SCO6502: weak evidence
- SCO6277: weak evidence
- SCO6276, secreted protein: weak evidence
- SCO6275: weak evidence
- SCO6274: weak evidence
- SCO7674: weak evidence
- SCO6279, diaminobutyrate-pyruvate aminotransferase: weak evidence
- SCO3024: weak evidence
- SCO3028: weak evidence
- SCO7018: weak evidence
- SCO7011: weak evidence
- SCO7012: weak evidence
- SCO7016: weak evidence
- SCO0615: weak evidence
- SCO0439: weak evidence
- SCO0431: weak evidence
- SCO0126: weak evidence
- SCO7491: weak evidence
- SCO0058: weak evidence
- SCO0056: weak evidence

Targets with both effects (4):
- SCO6282, 3-oxoacyl-[acyl-carrier protein] reductase: weak evidence
- SCO6283: weak evidence
- SCO1800: weak evidence
- SCO1485: weak evidence

Targets with no stated sign (38):
- SCO4293: strong evidence
- ectA (SCO1864): strong evidence
- SCO2015: strong evidence
- SCO2014: strong evidence
- SCO3943: strong evidence
- SCO2231, maltose-binding protein: strong evidence
- glnR (SCO4159), transcriptional regulatory protein: strong evidence
- sigI (SCO3068): strong evidence
- SCO5864: strong evidence
- SCO1581: strong evidence
- argF (SCO5976): strong evidence
- leuA (SCO2528): strong evidence
- hisD (SCO2054): strong evidence
- SCO2055: strong evidence
- SCO5583, ammonium transporter: strong evidence
- SCO2686: strong evidence
- ureA (SCO1236): strong evidence
- SCO5326: strong evidence
- malR (SCO2232), maltose operon transcriptional repressor: strong evidence
- SCO0256: strong evidence
- SCO0255: strong evidence
- SCO2529: strong evidence
- SCO7314, RNA polymerase sigma factor: strong evidence
- SCO1863, hypothetical protein: strong evidence
- SCO0800: strong evidence
- SCO0801: strong evidence
- SCO7302: strong evidence
- SCO7303: strong evidence
- pyrB (SCO1487): strong evidence
- afsR (SCO4426), regulatory protein: strong evidence
- SCO4158: strong evidence
- SCO5226, ribonucleotide-diphosphate reductase large chain: strong evidence
- SCO1221: strong evidence
- SCO1220: strong evidence
- arsI (SCO3067): strong evidence
- SCO1086: strong evidence
- SCO3979: strong evidence
- SCO3978: strong evidence
